# ACER1, alkaline ceramidase 1 (Homo sapiens)

Lipid-related gene in the LIPID MAPS Proteome Database (LMP000475). Gene ID 125981. UniProt Q8TDN7.

Synonyms: ALKCDase1; ASAH3
Map Location: 19p13.3
EC Number: 3.5.1.23
Summary: Ceramides are synthesized during epidermal differentiation and accumulate within the interstices of the stratum corneum, where they represent critical components of the epidermal permeability barrier. Excess cellular ceramide can trigger antimitogenic signals and induce apoptosis, and the ceramide metabolites sphingosine and sphingosine-1-phosphate (S1P) are important bioregulatory molecules. Ceramide hydrolysis in the nucleated cell layers regulates keratinocyte proliferation and apoptosis in response to external stress. Ceramide hydrolysis also occurs at the stratum corneum, releasing free sphingoid base that functions as an endogenous antimicrobial agent. ACER1 is highly expressed in epidermis and catalyzes the hydrolysis of very long chain ceramides to generate sphingosine (Houben et al., 2006 [PubMed 16477081]; Sun et al., 2008 [PubMed 17713573]).[supplied by OMIM, Jul 2010]
Catalytic Activity: N-acylsphingosine + H(2)O = a carboxylate + sphingosine.
Enzyme Regulation: Inhibited by sphingosine.
Function: Hydrolyzes the sphingolipid ceramide into sphingosine and free fatty acid at an optimal pH of 8.0. Has a highly restricted substrate specificity for the natural stereoisomer of ceramide with D-erythro-sphingosine but not D-ribo- phytosphingosine or D-erythro-dihydrosphingosine as a backbone. May have a role in regulating the levels of bioactive lipids ceramide and sphingosine 1-phosphate, as well as complex sphingolipids (By similarity).
Similarity: Belongs to the alkaline ceramidase family.
Subcellular Location: Endoplasmic reticulum membrane {ECO
Tissue Specificity: Mainly expressed in epidermis.
KEGG pathways: Sphingolipid metabolism
BioCyc pathways: sphingosine and sphingosine-1-phosphate metabolism
Reactome pathways: Sphingolipid de novo biosynthesis
GO function: ceramidase activity (IDA); dihydroceramidase activity (IDA)
GO process: cell differentiation (IMP); cellular response to calcium ion (IDA); ceramide catabolic process (ISS); epidermis development (IEP); keratinocyte differentiation (IEP); regulation of lipid metabolic process (IEA); response to alkaline pH (IDA); small molecule metabolic process (TAS); sphingolipid biosynthetic process (IDA); sphingolipid metabolic process (ISS); sphingosine biosynthetic process (IDA)
GO component: endoplasmic reticulum (IDA); endoplasmic reticulum membrane (TAS); integral component of membrane (IEA)
Domains: Ceramidase